# DDT <=> TDE + Cl-
KEGG reaction R05476

[Equation]
DDT <=> TDE + Cl-

[Compounds]
- Cl- (C00698, Cl)
- DDT (C04623, C14H9Cl5)
- TDE (C06636, C14H10Cl4)

[Substrate-product pairs]
- DDT / TDE (RC01941)
